Organism: Homo sapiens

Regulation collected from pathway and interaction resources:
- ATM (Serine-protein kinase ATM) acts on [this gene product] [SPIKE; PMID 17525332]
- hsa-miR-221 targets the mRNA of [this gene product] [miRTarBase; PMID 32188026]

Intercellular roles and location: intracellular, receptor

Target: BRWD3
Identifier: Q6RI45
Protein name: Bromodomain and WD repeat-containing protein 3